Prkar1b (MGI:MGI:97759)
GO-CAM causal activity model. Organism: Mus musculus.

Annotated activities:
- Prkar1b has cAMP-dependent protein kinase regulator activity [sequence similarity: PMID 3375237]
- Prkar1b acts causally upstream of or within learning or memory [mutant phenotype: PMID 7568030]
- Prkar1b acts causally upstream of or within animal organ morphogenesis [author statement supported by traceable reference: PMID 7775586]
- Prkar1b acts causally upstream of or within protein phosphorylation [author statement supported by traceable reference: PMID 7775586]
Other statements:
- Prkar1b (located in cytoplasm) [author statement supported by traceable reference: PMID 1448119]